Candidate Homo sapiens genes, from OCR of the figure and alias matching: MMP3, IL3, CCL2, TGFBI, CD14, FAS, IL10, IL6, IL2, RELA, JUN, VDR, BCL2, TBX2, STAT3, TNF, CEBPB, TG, EGFR, IFNG, HLA-G, PPARG, IL2RA, APOB, IL17A, MYB, SELE, NOS2, HLA-DRA, ABCB1, CIITA, APC, NLRP3

Caption: DisGeNET contains a list of diseases associated genes that have been collected based on the presence of genetic overlaps between diseases. In this list, among the 4,753,986 potential disease associations, 13,064 diseases were found to share at least one gene with other diseases. Among these associations, CeD was significantly associated (combined score at p< 0.05) with atherosclerosis, multiple sclerosis, and hepatitis C, while in IBD, the significant associations were seen with stomach neoplasms, osteoporosis, postmenopausal syndrome, and sepsis. The combined score is calculated by taking the log of the p values generated by the Fisher exact test and multiplying that by the z-score of the deviation from the expected rank. Both CeD and IBD, with a partial similar genetic background, target the gut, which is usually followed up by chronic inflammation. Since the ubiquity of CeD in patients with IBD remains unclear, we, therefore, were interested in mining CeD-IBD correlations at the transcriptome level to better understand the underlying reasons for this overlap. Only CeD-IBD associated genes retrieved from DisGeNET database with at least one evidence from a database of protein families (Pfam) were chosen for further analysis. Out of 325 CeD and 880 IBD associated genes, 314 and 851 genes, respectively, were selected from which 149 genes were common between CeD and IBD. As mentioned earlier, GeneMANIA server was used to establish a common network of co-expressed genes and pathways in CeD-IBD by utilizing the common identified 149 genes. Afterward, the GeneMANIA network was further clustered into the highly interconnected gene clusters by MCODE, which totally resulted in the eight sub-networks (). The MCODE scores varied from 2.8-28.8. According to the previous studies, immune response associated transcription factors (NFKB1, IRF2, VDR), interleukins (IL10, IL6, IL2, and IL2RA), epidermal growth factor receptor (EGFR), and interferon-gamma (IFNG) were more interesting. The genes within the identified sub-networks were enriched in the inflammatory response (FAS), apoptotic pathway (CD14, IRF1), and signaling pathways (EFGR, CCL5, CCR5). In pathway analysis, signaling pathways like inflammation mediated by cytokine and chemokines, interleukin, toll receptor, and apoptosis seemed to be more biologically associated with CeD and IBD (). We additionally investigated the 149 common genes to discover disease-associated motifs and master regulators by iRegulon and TRRUST (). Among the eight identified sub-networks except for sub-network 1 in which IRF2 was found as the most probable regulator and NFKB1 placed as the second regulator, NFKB1 was found to be the global regulator of 149 common genes in other sub-networks. We also examined if the gene-transcription factor links from iRegulon were also present as experimentally validated links in TRRUST. As mentioned in the method section, finally, the differential expressed genes from these 149 common genes were determined using Gemma server. Only 39 genes were detected as differentially expressed in CeD-oriented experiments in Gemma in different cell types () while all of the 149 genes were identified as differentially expressed in IBD experiments under different time points, genetic modifications, phenotypes, cell types, and medical procedures. The expression of these genes did not change in different diets and clinical treatments of patients with IBD ().
Paper: Network Analysis of Common Genes and Transcriptional Factors between Celiac Disease and Inflammatory Bowel Diseases. Fereshteh Izadi, et al. Middle East J Dig Dis. 2020 Oct;12(4):257-264. PMC7859603, F1
Pathway figure: DisGeNET contains a list of diseases associated genes that have been collected based on the presence of genetic overlaps between diseases
